oleoylanilide
organism not stated, Comparative Toxicogenomics Database, MeSH C038731

Oleoylanilide results in increased expression of mRNA:
- COL1A1 (PMID 8119541)
